A KEGG ortholog group

[Pathways]
Apoptosis - fly (map04214)
Apoptosis - multiple species (map04215)

[Functional classification]
KEGG Orthology (KO) > Brite Hierarchies > Protein families: metabolism > Peptidases and inhibitors
Peptidases and inhibitors > Cysteine peptidases > Family C14: caspase family

Name of this ortholog: caspase Dronc
KEGG ortholog K20009
Symbol: DRONC
EC: 3.4.22.-

[Genes in model organisms]
Drosophila melanogaster (fruit fly): Dronc

[Cross-references]
GO: 0097199

[References]
Dorstyn L et al. DRONC, an ecdysone-inducible Drosophila caspase. Proc Natl Acad Sci U S A 96:4307-12 (1999) doi:10.1073/pnas.96.8.4307
Meier P et al. The Drosophila caspase DRONC is regulated by DIAP1. EMBO J 19:598-611 (2000) doi:10.1093/emboj/19.4.598
